Curated chemical-gene interactions, Comparative Toxicogenomics Database
Organism: Homo sapiens

Effects on cell and tissue processes:
- [Zoledronic Acid affects regulation of cellular metabolic process] which results in increased abundance of the compound, in Kidney Tubules, Proximal, Epithelial Cells, Cell Line (PMID 28871336)

Compound: arachidonoyltaurine (MeSH C529118)
